# Prostaglandin reductase 1 (gene PTGR1, UniProt Q14914, HMDBP01616, locus 9q31.3); also called 15-oxoprostaglandin 13-reductase, NADP-dependent leukotriene B4 12-hydroxydehydrogenase, PRG-1

Organism: Homo sapiens
EC: 1.3.1.48, 1.3.1.74
Location: Cytoplasm
General function: Involved in zinc ion binding
Specific function: Functions as 15-oxo-prostaglandin 13-reductase and acts on 15-oxo-PGE1, 15-oxo-PGE2 and 15-oxo-PGE2-alpha. Has no activity towards PGE1, PGE2 and PGE2-alpha. Catalyzes the conversion of leukotriene B4 into its biologically less active metabolite, 12-oxo-leukotriene B4. This is an initial and key step of metabolic inactivation of leukotriene B4
Domains: ADH_zinc_N (PF00107)

## Associated metabolites
NAD; NADP; 4-Hydroxynonanal; F1alpha

## Gene Ontology
Component: cytoplasm; intracellular part; cell part
Function: ion binding; oxidoreductase activity, acting on the ch-ch group of donors; oxidoreductase activity, acting on the ch-ch group of donors, nad or nadp as acceptor; 15-oxoprostaglandin 13-oxidase activity; 2-alkenal reductase activity; transition metal ion binding; cation binding; metal ion binding; binding; catalytic activity; zinc ion binding; oxidoreductase activity
Process: metabolic process; oxidation reduction

## References
PMID 14702039, PMID 15489334, PMID 15164053, PMID 8576264